# L-arginine:L-valine amidinotransferase
KEGG reaction R13429

## Equation
L-Arginine + L-Valine <=> N-Amidino-L-valine + L-Ornithine

## Compounds
L-Arginine (C00062, C6H14N4O2)
L-Ornithine (C00077, C5H12N2O2)
L-Valine (C00183, C5H11NO2)
N-Amidino-L-valine (C22989, C6H13N3O2)

## Enzymes
valine amidinotransferase (EC 2.1.4.4)
